Relations of Homo sapiens TLNRD1 in Comparative Toxicogenomics Database, through Pathway Commons
Gene-to-gene relations here were derived automatically, often by joining two papers through a shared chemical. They need not mean that one gene acts on the other.

TLNRD1 has its expression controlled by INS [PMID 28628672]; TGFB1 [PMID 30165855]; TP53 [PMID 19946333].
TLNRD1 is affected by 17beta-estradiol [PMID 30165855]; 3-isobutyl-1-methyl-7H-xanthine [PMID 28628672]; acrylamide [PMID 32763439]; aflatoxin B1 [PMID 20106945, 22100608]; aristolochic acid A [PMID 33212167]; benzo[a]pyrene [PMID 22228805, 22316170, 26238291, 27901495]; bisphenol A [PMID 25047013, 25181051, 32156529]; bisphenol F [PMID 28628672]; cobalt dichloride [PMID 19320972]; copper(II) oxide [PMID 22077320]; coumestrol [PMID 19167446]; cyclosporin A [PMID 20106945, 25562108]; dexamethasone [PMID 28628672]; doxorubicin [PMID 29803840]; indometacin [PMID 28628672]; iron dichloride [PMID 35984750]; melphalan [PMID 22363485]; nickel atom [PMID 24768652, 25583101]; paracetamol [PMID 29067470, 33387578]; urethane [PMID 28818685]; valproic acid [PMID 23179753, 25979313, 27188386, 29154799]; vorinostat [PMID 27188386].